(R)-5,6-dihydrothymine:NAD+ oxidoreductase
KEGG reaction R11026

## Equation
(R)-5,6-Dihydrothymine + NAD+ <=> Thymine + NADH + H+

## Compounds
NAD+ (C00003, C21H28N7O14P2)
NADH (C00004, C21H29N7O14P2)
H+ (C00080, H)
Thymine (C00178, C5H6N2O2)
(R)-5,6-Dihydrothymine (C21028, C5H8N2O2)

## Substrate-product pairs
NAD+ / NADH (RC00001)
Thymine / (R)-5,6-Dihydrothymine (RC00123)

## Pathways
Pyrimidine metabolism (map00240)
Metabolic pathways (map01100)

## Modules
Pyrimidine degradation, uracil => beta-alanine, thymine => 3-aminoisobutanoate (M00046)

## Enzymes
dihydropyrimidine dehydrogenase (NAD+) (EC 1.3.1.1)

## Orthologs
dihydropyrimidine dehydrogenase (NAD+) subunit PreT (preT, K17722): E. coli preT
dihydropyrimidine dehydrogenase (NAD+) subunit PreA (preA, K17723): E. coli preA
